Enzyme class EC 1.2.-.-: Oxidoreductases > Acting on the aldehyde or oxo group of donors

Members:

- EC 1.2.1.-: With NAD(+) or NADP(+) as acceptor
- EC 1.2.2.-: With a cytochrome as acceptor
- EC 1.2.3.-: With oxygen as acceptor
- EC 1.2.4.-: With a disulfide as acceptor
- EC 1.2.5.-: With a quinone or similar compound as acceptor
- EC 1.2.7.-: With an iron-sulfur protein as acceptor
- EC 1.2.98.-: With other, known, acceptors
- EC 1.2.99.-: With other acceptors
- EC 1.2.8.1: pyruvate synthase (flavodoxin). oxidized [flavodoxin] + pyruvate + CoA + 2 H(+) = reduced [flavodoxin] + acetyl-CoA + CO2
